Automatic matches of the figure's words to Homo sapiens gene names (unchecked): BAX, XIAP, CDH2, CD44, CDH1, SOX2, NANOG, CCND1, CCNB1, CCNE1

Caption: Baicalin inhibits colorectal cancer metastasis by targeting key migration and invasion pathways. It exerts its antitumor effects by modulating the TGFβ/Smad signaling pathway, which inhibits EMT, cell cycle progression, and cancer stemness (CSC). Baicalin reduces CSC marker expression and suppresses spheroid formation. Additionally, baicalin induces p53-independent apoptosis, inhibits CRC cell growth, migration, and invasion, and effectively arrests the cell cycle
Paper: Advances in the role of baicalin and baicalein in colon cancer: mechanisms and therapeutic potential. Lexin Li, et al. Discov Oncol. 2025 Dec;16(NA). PMC12098228, F3
Pathway figure: Baicalin inhibits colorectal cancer metastasis by targeting key migration and invasion pathways
